G12/13-RhoGEF-RhoA signalling pathway
Regulation of RhoGEF proteins by G12/13-coupled receptors. Sandra Siehler. Br J Pharmacol. 2009 Sep;158(1):41-49. PMC2795247, F1

G12/13-RhoGEF-RhoA signalling pathway. GPCR-activated G12/13-proteins mediate translocation of RhoGEF from the cytosol to the plasma membrane, and stimulate its GEF activity. RhoGEFs oligomerize in their inactive form, and active monomers bind via their RGS domains to active Gα12/13 at the plasma membrane. RhoGEF reveals GAP activity towards Gα12/13, and induces downstream activation of the monomeric GTPase RhoA. Active GTP-bound RhoA is released from its inhibitory protein RhoGDI, and anchors to the plasma membrane through its geranylgeranyl-residue. Downstream targets of RhoA include ROCK, which mediates cell contraction through inhibition of MLC phosphatase, and increased SRF-dependent gene transcription. GAP, GTPase-activating protein; GDI, guanine nucleotide dissociation inhibitor; GEF, guanine nucleotide exchange factor; GPCR, G protein-coupled receptor; GTP, guanosine triphosphate; MLC, myosin light chain; RGS, regulator of G protein signaling; ROCK, Rho kinase; SRF, serum response factor.

Text mining of the figure suggests these Homo sapiens genes: ROCK2, SRF, RHOA, MLC1, ROCK1, NMUR1, PITX2
